YWHAB (Homo sapiens): relations recorded in PhosphoSitePlus

YWHAB has its phosphorylation controlled by MAPK8 [PMID 15071501, 15696159, 16200196, 18510355, 20058876, 20886841].